# PIK3C2G, phosphatidylinositol-4-phosphate 3-kinase C2 domain-containing subunit gamma-like (Macaca mulatta)

Lipid-related gene in the LIPID MAPS Proteome Database (LMP014561). Gene ID 702929.

Alternate names: phosphatidylinositol-4-phosphate 3-kinase C2 domain-containing subunit gamma-like;
Map Location: chromosome:11